UQCRQ (Homo sapiens): relations recorded in Recon X
Pathway Commons derived these pairs by rule from the database's reactions. Any PMIDs belong to those reactions, and may not test the pair.

UQCRQ catalyses a step that follows the step catalysed by ALDH1B1 [PMID 10453733, 11047755]; ALDH2 [PMID 10453733, 11047755]; ALDH3A2 [PMID 10453733, 11047755]; ALDH7A1 [PMID 10453733, 11047755]; ALDH9A1 [PMID 10453733, 11047755]; CYB5D1 [PMID 18831974]; SUOX [PMID 14729666]; VNN1 [PMID 10453733, 11047755]; VNN2 [PMID 10453733, 11047755]; VNN3P [PMID 10453733, 11047755].
UQCRQ catalyses a step that precedes the step catalysed by ALDH1B1 [PMID 10453733, 11047755]; ALDH2 [PMID 10453733, 11047755]; ALDH3A2 [PMID 10453733, 11047755]; ALDH7A1 [PMID 10453733, 11047755]; ALDH9A1 [PMID 10453733, 11047755]; CYB5D1 [PMID 18831974]; SUOX [PMID 14729666]; VNN1 [PMID 10453733, 11047755]; VNN2 [PMID 10453733, 11047755]; VNN3P [PMID 10453733, 11047755].
UQCRQ controls consumption of ferrocytochrome c; phenylacetaldehyde [PMID 17379813, 18621017]; phenylacetate [PMID 17379813, 18621017].
UQCRQ controls production of ferricytochrome c; phenylacetaldehyde [PMID 17379813, 18621017]; phenylacetate [PMID 17379813, 18621017].
UQCRQ is in a complex with CYC1 [PMID 10066163, 14681455, 16937356, 28844695]; UQCR10 [PMID 10066163, 14681455, 16937356, 28844695]; UQCR11 [PMID 10066163, 14681455, 16937356, 28844695]; UQCRB [PMID 10066163, 14681455, 16937356, 28844695]; UQCRC1 [PMID 10066163, 14681455, 16937356, 28844695]; UQCRC2 [PMID 10066163, 14681455, 16937356, 28844695]; UQCRFS1; UQCRH [PMID 10066163, 14681455, 16937356, 28844695].